microRNA: hsa-miR-6858-5p
Species: Mus musculus
Database: miRTarBase
Content: experimentally tested microRNA to target interactions; genes are those of the organism named

Weak evidence from HITS-CLIP聽, PMID 24038734 (1):
Tmem127
